Candidate Homo sapiens genes, from OCR of the figure and alias matching: CDX2, TEAD4, LATS1, LATS2

Caption: (A) According to the inside-outside model, cells on the inside and outside of the embryo receive different amounts of cell contact, and this is translated into differences in transcription factor expression. (B) According to the cell polarity model, the presence or absence of an apical domain is translated into differences in transcription factor expression. (C) After the eight-cell stage, active Lats1/2 kinases phosphorylate Yap in inside cells, preventing its movement into the nucleus. Without Yap, Tead4 cannot induce the expression of Cdx2. In outside cells, Lat1 and Lat2 are inactive and Yap is free to move into the nucleus, activating Cdx2. Increased cell-cell contact on the inside of the embryo may activate Lat1 and Lat2 via the Hippo signaling pathway, while some component of the apical domain may inhibit Hippo signaling and Lat1 and Lat2 activity in outside cells.
Paper: Making the blastocyst: lessons from the mouse. Katie Cockburn, et al. J Clin Invest. 2010 Apr 1;120(4):995-1003. PMC2846056, Figure 3
Pathway figure: Making the blastocyst: lessons from the mouse
